Relations of Homo sapiens BMS1P22 in Comparative Toxicogenomics Database, through Pathway Commons

BMS1P22 is affected by leflunomide [PMID 28988120].